Relations of Homo sapiens SLC30A3 in HumanCyc, through Pathway Commons
Pathway Commons derived these pairs by rule from the database's reactions. Any PMIDs belong to those reactions, and may not test the pair.

SLC30A3 controls transport of the chemical zinc(2+) [PMID 8962159].